MIBiG BGC0002522: viscosinamide A, pseudodesmin A, Salamandamide A, Salamandamide B

Organism: Pseudomonas sp. (NCBI taxon 306)
Biosynthetic class: NRPS, Type I
Locus: MT577358.1, positions 1-38612
Annotation: completeness unknown, quality questionable.

Compounds
- viscosinamide A: C54H96N10O15, 1124.7057 Da; SMILES CCCCCCC[C@H](CC(=O)N[C@@H](CC(C)C)C(=O)N[C@H](CCC(=O)N)C(=O)N[C@@H]1[C@H](OC(=O)[C@@H](NC(=O)[C@H](NC(=O)[C@@H](NC(=O)[C@H](NC(=O)[C@@H](NC(=O)[C@H](NC1=O)C(C)C)CC(C)C)CO)CC(C)C)CO)[C@@H](C)CC)C)O; structure evidence: Mass spectrometry [doi:10.1021/acs.jnatprod.5c00084]; Mass spectrometry [doi:10.1046/j.1365-2672.1999.00798.x]; database ids npatlas:NPA011708
- pseudodesmin A: C54H96N10O15, 1124.7057 Da; SMILES CCCCCCC[C@H](CC(=O)N[C@@H](CC(C)C)C(=O)N[C@H](CCC(=O)N)C(=O)N[C@@H]1[C@H](OC(=O)[C@@H](NC(=O)[C@H](NC(=O)[C@@H](NC(=O)[C@H](NC(=O)[C@H](NC(=O)[C@H](NC1=O)C(C)C)CC(C)C)CO)CC(C)C)CO)[C@@H](C)CC)C)O; structure evidence: Mass spectrometry [doi:10.1046/j.1365-2672.1999.00798.x]; Mass spectrometry [doi:10.1021/acs.jnatprod.5c00084]; database ids npatlas:NPA013302
- Salamandamide A: C21H39N3O6, 427.2839 Da; SMILES C(CC)CCCCC(O)CC(=O)NC(CC(C)C)C(=O)NC(CCC(=O)N)C(=O)O; structure evidence: Other (Genome mining and mutagenesis experiments) [doi:10.1021/acs.jnatprod.5c00084]
- Salamandamide B: C21H39N2O7, 431.2759 Da; SMILES C(CC)CCCCC(O)CC(=O)NC(CC(C)C)C(=O)NC(CCC(=O)O)C(=O)O; structure evidence: Other (Genome mining and mutagenesis experiments) [doi:10.1021/acs.jnatprod.5c00084]

Genes, in cluster order
- pdmT (QLY89260.1; 479 aa, - strand): outer membrane protein. predicted role: transport
- pdmR1 (QLY89261.1; 268 aa, - strand): LuxR transcriptional regulator
- pdmA (QLY89262.1; 2142 aa, + strand): pseudodesmin synthetase. predicted role: biosynthetic; domain order Condensation_Starter - AMP-binding - PCP - Condensation_Dual - AMP-binding - PCP
- pdmB (QLY89263.1; 4382 aa, + strand): pseudodesmin synthetase. predicted role: biosynthetic; domain order Condensation_Dual - AMP-binding - PCP - Condensation_Dual - AMP-binding - PCP - Condensation_Dual - AMP-binding - PCP - Condensation_Dual - AMP-binding - PCP
- pdmC (QLY89264.1; 3848 aa, + strand): pseudodesmin synthetase. predicted role: biosynthetic; domain order Condensation_Dual - AMP-binding - PCP - Condensation_LCL - AMP-binding - PCP - Condensation_Dual - AMP-binding - PCP - Thioesterase - Thioesterase
- pdmD (QLY89265.1; 382 aa, + strand): membrane fusion protein. predicted role: transport
- pdmE (QLY89266.1; 656 aa, + strand): integral membrane protein. predicted role: transport
- pdmR2 (QLY89267.1; 247 aa, - strand): LuxR transcriptional regulator

References: doi:10.1021/acs.jnatprod.5c00084, doi:10.1046/j.1365-2672.1999.00798.x